Srsf3 (MGI:MGI:98285)
GO-CAM causal activity model. Organism: Mus musculus.

Annotated activities:
- Srsf3 acts causally upstream of or within cellular response to leukemia inhibitory factor [PMID 20439489]